Organism: Homo sapiens
Source: CollecTRI2
Regulator class: candidate transcription cofactor
Content: signed links from curated resources and from text mining of abstracts (ExTRI2); counts in brackets are statements of an increase or a decrease

Repressed targets (10):
- RRM2 (ribonucleotide reductase regulatory subunit M2): ExTRI2; PMID 12519127
- TYRP1 (tyrosinase related protein 1): ExTRI2; PMID 9182807
- MC1R (melanocortin 1 receptor): ExTRI2 (1 up, 3 down); PMID 15726415, 24879893, 22572817, 15748644, 9182807
- KLK3 (kallikrein related peptidase 3): ExTRI2; PMID 29518100
- EIF4B (eukaryotic translation initiation factor 4B): ExTRI2; PMID 12519127
- EVI2B (ecotropic viral integration site 2B): ExTRI2; PMID 12519127
- MC4R (melanocortin 4 receptor): ExTRI2 (0 up, 2 down); PMID 10554806
- ATR (ATR checkpoint kinase): ExTRI2; PMID 26168232
- PPARD (peroxisome proliferator activated receptor delta): ExTRI2; PMID 12519127
- TYR (tyrosinase): ExTRI2 (0 up, 4 down); PMID 9182807, 10816645

Targets with no sign in the literature, given a negative sign by the database's default rules (2):
- HNF4A (hepatocyte nuclear factor 4 alpha): ExTRI2; PMID 7757071
- ITCH (itchy E3 ubiquitin protein ligase): ExTRI2; PMID 10554806

Regulator: ASIP (agouti signaling protein)
